Qki (MGI:MGI:97837)
GO-CAM causal activity model. Organism: Mus musculus.

Annotated activities:
- Qki has RNA binding [PMID 11892011]
- Qki has mRNA binding; input http://www.ncbi.nlm.nih.gov/entrez/viewer.fcgi?val=NM_011715 [PMID 20631256]
- Qki acts causally upstream of or within myelination [PMID 1373175]
- Qki acts causally upstream of or within positive regulation of gene expression [PMID 1373175]
- Qki acts causally upstream of or within 3'-UTR-mediated mRNA destabilization (input http://www.ncbi.nlm.nih.gov/entrez/viewer.fcgi?val=NM_011715) [PMID 20631256]
- Qki acts causally upstream of or within axon ensheathment [PMID 14169723]
- Qki acts causally upstream of or within long-chain fatty acid biosynthetic process [PMID 1150661]
- Qki acts causally upstream of or within spermatid development (occurs in spermatid) [PMID 15148410]
- Qki acts causally upstream of or within muscle cell differentiation (results in acquisition of features of vascular associated smooth muscle cell) [PMID 14706070]
- Qki acts causally upstream of or within vasculogenesis [PMID 11892011]
Other statements:
- Qki (located in cytoplasm) [PMID 11892011]
- Qki (located in nucleus) [PMID 11892011]